SOD3: pathway-derived functional interactions
Reactome functional interaction network. Organism: Homo sapiens.

SOD3 is acted on by [catalysis] ATP7A.
SOD3 is acted on by [expression control] EP300.
SOD3 is functionally linked, without direction, to [shared input] ATOX1.